Enzyme: hipA
Species: Escherichia coli
Database: iPTMnet
Note: the organism is that of the substrates

Substrates (phosphorylation sites) (1):
- hipA (serine/threonine-protein kinase toxin HipA): S150 (UniProt); PMID 17041039
